Compound: Monacolin L acid
KEGG compound C20853
Also called: (3R,5R)-7-[(1S,2S,6R,8aR)-2,6-Dimethyl-1,2,6,7,8,8a-hexahydronaphthalen-1-yl]-3,5-dihydroxyheptanoate

## Properties
- Formula: C19H30O4
- Exact mass: 322.2144
- Mol weight: 322.44

## Reactions
- 3alpha-Hydroxy-3,5-dihydromonacolin L acid <=> Monacolin L acid + H2O (R10792, EC 1.14.14.124)
- Dihydromonacolin L acid + Oxygen + [Reduced NADPH---hemoprotein reductase] <=> Monacolin L acid + [Oxidized NADPH---hemoprotein reductase] + 2 H2O (R10793, EC 1.14.14.124, 1.14.13.197)
- Monacolin L acid + Oxygen + [Reduced NADPH---hemoprotein reductase] <=> Monacolin J acid + [Oxidized NADPH---hemoprotein reductase] + H2O (R10794, EC 1.14.14.125, 1.14.13.198)

## Pathways
- Biosynthesis of various other secondary metabolites (map00997)
- Metabolic pathways (map01100)
- Biosynthesis of secondary metabolites (map01110)

## Modules
- Lovastatin biosynthesis, malonyl-CoA => lovastatin acid (M00893)

## Cross-references
- PubChem: 254741319
